MNXR123429: lycopene elongase/hydratase (flavuxanthin-forming)

Reaction: diphosphate (MNXM11) + flavuxanthin (MNXM164773) + a reduced two electron carrier (MNXM36) = dimethylallyl diphosphate (MNXM132) + nonaflavuxanthin (MNXM165018) + Acceptor (MNXM8975) + H2O (WATER)
Not balanced or not checked.
Compounds:
- diphosphate (MNXM11; chebi:33019), HO7P2, charge -3, SMILES [H]OP(=O)([O-])OP(=O)([O-])[O-]
- flavuxanthin (MNXM164773; chebi:139515), C50H72O2, charge 0, SMILES C=C(C)C(C/C=C(\C)CO)CC/C(C)=C/C=C/C(C)=C/C=C/C(C)=C/C=C/C=C(C)/C=C/C=C(C)/C=C/C=C(\C)CCC(C/C=C(\C)CO)C(=C)C
- a reduced two electron carrier (MNXM36; metacycM:Donor-H2), H4*, charge 0, SMILES [H][*]([H])([H])[H]
- dimethylallyl diphosphate (MNXM132; chebi:57623), C5H9O7P2, charge -3, SMILES CC(C)=CCOP(=O)([O-])OP(=O)([O-])[O-]
- nonaflavuxanthin (MNXM165018; chebi:139514), C45H64O, charge 0, SMILES C=C(C)C(C/C=C(\C)CO)CC/C(C)=C/C=C/C(C)=C/C=C/C(C)=C/C=C/C=C(C)/C=C/C=C(C)/C=C/C=C(\C)CCC=C(C)C
- Acceptor (MNXM8975; keggC:C00028)
- H2O (WATER; mnx:WATER), H2O, charge 0, SMILES [H]O[H]
EC numbers: 2.5.1.149 (lycopene elongase/hydratase (flavuxanthin-forming)); 2.5.1.cb

The same reaction in each source database:
- MetaCyc RXN18HP-9: prenyl diphosphate + nonaflavuxanthin + H2O + an oxidized electron carrier => flavuxanthin + diphosphate + a reduced two electron carrier
- ModelSEED rxn41160: H2O + DMAPP + Acceptor + nonaflavuxanthin = PPi + Donor-H2 + flavuxanthin
